Caption: Proposed models of Ang II-induced apoptosis signaling in PAEC. Schematic of the physiological AMPKβ1/2-Cdk4 complex for apoptotic signaling upon Ang II stimulation. Ang II binds to the G protein-coupled receptor (GPCR) AT2 receptor to transduce downstream signaling pathway for cell growth/differentiation, inflammation, and apoptosis (). In untreated cells, AMPKβ1/2 is associated with Cdk4. Upon treatment with Ang II treatment, Cdk4 is dissociated from AMPKβ1/2, coincidentally with AMPKβ1 phosphorylation. Cdk4-mediated hyperphosphorylation of Rb renders release of E2F1 from Rb. Free E2F1 binds to the promoter region of the proapoptotic Bim protein for transcriptional activation. At the same time, Ang II treatment suppresses antiapoptotic signaling by the Akt pathway by suppressing basal Akt phosphorylation. MOMP, mitochondrial outer membrane permeabilization.
Paper: Angiotensin II regulates activation of Bim via Rb/E2F1 during apoptosis: involvement of interaction between AMPKβ1/2 and Cdk4. Yong-Chul Kim, et al. Am J Physiol Lung Cell Mol Physiol. 2012 Aug 1;303(3):L228-L238. PMC3423861, F7
Pathway figure: Proposed models of Ang II-induced apoptosis signaling in PAEC
